Transcription factor: ILF3 (interleukin enhancer binding factor 3)
Species: Homo sapiens
Database: OmniPath curated transcription factor targets

Targets, with the resources that list them (7):
- IL2 (interleukin 2): TRRUST; PMID 18097023
- BIRC5 (baculoviral IAP repeat containing 5): TRRUST; PMID 22442257
- HLA-DQA1 (major histocompatibility complex, class II, DQ alpha 1): TRRUST; PMID 7651394
- HLA-DRB1 (major histocompatibility complex, class II, DR beta 1): TRRUST; PMID 7651394
- ACRV1 (acrosomal vesicle protein 1): TRRUST; PMID 17942973
- HLA-DRA (major histocompatibility complex, class II, DR alpha): TRRUST; PMID 10079079, 7651394
- PLAU (plasminogen activator, urokinase): TRRUST; PMID 22986534
